Drug: Imiquimod (JAN/USP/INN)
KEGG drug D02500
Also called: Aldara (TN); Zyclara (TN)

Properties:
  Formula: C14H16N4
  Exact mass: 240.1375
  Mol weight: 240.30

Efficacy:
  Antiviral, Immunomodulator, Toll-like receptor agonist

Diseases:
  Actinic keratosis
  Basal cell carcinoma
  Genital warts

Targets:
  TLR7

Pathways of the targets:
  Neutrophil extracellular trap formation (hsa04613)
  Toll-like receptor signaling pathway (hsa04620)

Classification:
  Anatomical Therapeutic Chemical (ATC) classification > D DERMATOLOGICALS > D06 ANTIBIOTICS AND CHEMOTHERAPEUTICS FOR DERMATOLOGICAL USE > D06B CHEMOTHERAPEUTICS FOR TOPICAL USE > D06BB Antivirals > D06BB10 Imiquimod
  USP drug classification > Dermatological Agents > Dermatological Agents, Other > Warts and Actinic Keratosis Agents > Imiquimod
  Therapeutic category of drugs in Japan > 6  Agents against pathologic organisms and parasites > 62  Chemotherapeutics > 629  Miscellaneous > 6290  Miscellaneous
  Target-based classification of drugs > Signaling molecules and receptors > Pattern recognition receptors > Toll-like receptors > TLR7
  Antimicrobials > Antivirals > Genome replication inhibitor > Other inhibitor
  Antimicrobials abbreviations > Antivirals > Genome replication inhibitor > Other inhibitor
  New drug approvals in Europe [br08329.html] > European public assessment reports (EPAR) authorised medicine
  New drug approvals in Japan [br08318.html] > Drugs with new active ingredients

Comment:
  Therapeutic category: 6290
  ATC code: D06BB10
  Product: D02500<JP/US>

Cross-references:
  CAS: 99011-02-6
  PubChem: 17396674
  PDB-CCD: 6T0[PDBj]
  LigandBox: D02500
  J-GLOBAL: J501.447F
